Monolysocardiolipin (cpd19399) in ModelSEED biochemistry

formula C12H17O16P2R3, charge -2; SMILES *C(=O)OCC(O)COP(=O)([O-])OCC(O)COP(=O)([O-])OCC(COC(*)=O)OC(*)=O

Synonyms: MLCL

KEGG C18129

Formed in:
- H2O + Cardiolipin <=> Fatty acid + Monolysocardiolipin (rxn15906, EC 3.1.1.-)
Consumed in:
- Acyl-CoA + Monolysocardiolipin <=> CoA + Cardiolipin (rxn15905, EC 2.3.1.-)